Organism: Mycoplasmoides genitalium (strain ATCC 33530 / DSM 19775 / NCTC 10195 / G37) (Mycoplasma genitalium)

Member: Probable tRNA sulfurtransferase, gene thiI (MG372), UniProt P47612, EC 2.8.1.4
  [ThiI sulfur-carrier protein]-S-sulfanyl-L-cysteine + a uridine in tRNA + 2 reduced [2Fe-2S]-[ferredoxin] + ATP + H(+) = [ThiI sulfur-carrier protein]-L-cysteine + a 4-thiouridine in tRNA + 2 oxidized [2Fe-2S]-[ferredoxin] + AMP + diphosphate [RHEA:24176]
  [ThiS sulfur-carrier protein]-C-terminal Gly-Gly-AMP + S-sulfanyl-L-cysteinyl-[cysteine desulfurase] + AH2 = [ThiS sulfur-carrier protein]-C-terminal-Gly-aminoethanethioate + L-cysteinyl-[cysteine desulfurase] + A + AMP + 2 H(+) [RHEA:43340]
  Location: Cytoplasm
  Evidence for the pathway: by sequence model

Pathway: thiamine diphosphate biosynthesis (cofactor biosynthesis) in Mycoplasmoides genitalium (strain ATCC 33530 / DSM 19775 / NCTC 10195 / G37) (Mycoplasma genitalium).
